A human gene variant entry

Variations:
* mutations; OmimVar: 608786

Networks:
* Citrate cycle and pyruvate metabolism (nt06031)

Diseases:
* Pyruvate carboxylase deficiency (H00073)

The variant described above: PC deficiency
KEGG variant 5091v1, Homo sapiens
Type: Loss of function
Gene: PC  pyruvate carboxylase

References:
* Carbone MA et al. Amerindian pyruvate carboxylase deficiency is associated with two distinct missense mutations. Am J Hum Genet 62:1312-9 (1998) PMID:9585612
